5-aminoimidazole ribonucleotide biosynthesis II
Organism: Saccharomyces cerevisiae S288C
Type: Gene Ontology causal activity model

Activities:
1. amidophosphoribosyltransferase activity, enabled by ADE4 [GO_REF:0000123]
   water + 5-O-phosphonato-alpha-D-ribofuranosyl diphosphate(5-) + L-glutamine zwitterion => diphosphoric acid + L-glutamate(1-) + 5-phospho-beta-D-ribosylaminium(1-) [GO_REF:0000123]
   occurs in: cytosol [GO_REF:0000123]
   part of: ribonucleotide biosynthetic process [GO_REF:0000123]
   provides input for step 2 (ADE57 phosphoribosylamine-glycine ligase activity) [GO_REF:0000123]

2. phosphoribosylamine-glycine ligase activity, enabled by ADE57 [GO_REF:0000123]
   ATP(4-) + glycine zwitterion + 5-phospho-beta-D-ribosylaminium(1-) => hydron + hydrogenphosphate + ADP(3-) + N(1)-(5-phospho-D-ribosyl)glycinamide(1-) [GO_REF:0000123]
   occurs in: cytosol [GO_REF:0000123]
   part of: ribonucleotide biosynthetic process [GO_REF:0000123]
   provides input for step 3 (ADE8 phosphoribosylglycinamide formyltransferase activity) [GO_REF:0000123]

3. phosphoribosylglycinamide formyltransferase activity, enabled by ADE8 [GO_REF:0000123]
   10-formyltetrahydrofolyl-(Glu)n polyanion + N(1)-(5-phospho-D-ribosyl)glycinamide(1-) => hydron + N(2)-formyl-N(1)-(5-phospho-D-ribosyl)glycinamide(2-) + tetrahydrofolate [GO_REF:0000123]
   occurs in: cytosol [GO_REF:0000123]
   part of: ribonucleotide biosynthetic process [GO_REF:0000123]
   provides input for step 4 (ADE6 phosphoribosylformylglycinamidine synthase activity) [GO_REF:0000123]

4. phosphoribosylformylglycinamidine synthase activity, enabled by ADE6 [GO_REF:0000123]
   water + ATP(4-) + L-glutamine zwitterion + N(2)-formyl-N(1)-(5-phospho-D-ribosyl)glycinamide(2-) => hydron + 2-formamido-N(1)-(5-phospho-D-ribosyl)acetamidine + L-glutamate(1-) + hydrogenphosphate + ADP(3-) [GO_REF:0000123]
   occurs in: cytosol [GO_REF:0000123]
   part of: ribonucleotide biosynthetic process [GO_REF:0000123]
   provides input for step 5 (ADE57 phosphoribosylformylglycinamidine cyclo-ligase activity) [GO_REF:0000123]

5. phosphoribosylformylglycinamidine cyclo-ligase activity, enabled by ADE57 [GO_REF:0000123]
   2-formamido-N(1)-(5-phospho-D-ribosyl)acetamidine + ATP(4-) => 5-amino-1-(5-phosphonato-beta-D-ribosyl)imidazol-3-ium + hydron + hydrogenphosphate + ADP(3-) [GO_REF:0000123]
   occurs in: cytosol [GO_REF:0000123]
   part of: ribonucleotide biosynthetic process [GO_REF:0000123]

Gene products: ADE4, ADE57, ADE6, ADE8